Organism: Mammalia
Source: CORUM 5.0

Subunits:
EPHA4
GHR
Jak2
STAT5B

Complex: EPHA4-GHR-Jak2-STAT5B complex